A biochemical reaction

Equation
Serine <=> Pyruvate + Ammonia

Compounds
- Ammonia (C00014, NH3)
- Pyruvate (C00022, C3H4O3)
- Serine (C00716, C3H7NO3)

Substrate-product pairs
- Pyruvate / Serine (RC02600)

This reaction is serine ammonia-lyase (pyruvate-forming).
KEGG reaction R00223

Enzymes
- diaminopropionate ammonia-lyase (EC 4.3.1.15)
